Metabolic pathways (part 12 of 40)
KEGG reference pathway map01100

Ascorbate biosynthesis, animals, glucose-1P => ascorbate (module M00129):
Step 6: L-Gulonate <=> L-Gulono-1,4-lactone. Reaction R02933: L-Gulono-1,4-lactone + H2O <=> L-Gulonate [EC 3.1.1.17, 3.1.1.25]. Catalysed by gluconolactonase (gnl, RGN, K01053).
Step 7: L-Gulono-1,4-lactone => Ascorbate. Reaction R03184: L-Gulono-1,4-lactone + Oxygen <=> L-xylo-Hexulonolactone + Hydrogen peroxide [EC 1.1.3.8]. Catalysed by L-gulonolactone oxidase (GULO, K00103). Then: Reaction R00647: Ascorbate <=> L-xylo-Hexulonolactone [EC 1.1.3.8]. Enzyme: L-gulonolactone oxidase. Alternatively: Reaction R10053: L-Gulono-1,4-lactone + Oxygen <=> Ascorbate + Hydrogen peroxide [EC 1.1.3.8]. Catalysed by L-gulonolactone oxidase (GULO, K00103).

Tryptophan metabolism, tryptophan => kynurenine => 2-aminomuconate (module M00038):
Step 1: L-Tryptophan <=> L-Formylkynurenine. Reaction R00678 (TDO2, IDO), as in step 1 of module M00912.
Step 2: L-Formylkynurenine <=> L-Kynurenine. Reaction R01959 (AFMID, kynB, BNA7), as in step 2 of module M00912.
Step 3: L-Kynurenine <=> 3-Hydroxy-L-kynurenine. Reaction R01960 (KMO), as in step 3 of module M00912.
Step 4: 3-Hydroxy-L-kynurenine <=> 3-Hydroxyanthranilate. Reaction R02668 (KYNU), as in step 4 of module M00912.
Step 5: 3-Hydroxyanthranilate <=> 2-Amino-3-carboxymuconate semialdehyde. Reaction R02665 (HAAO), as in step 5 of module M00912.
Step 6: 2-Amino-3-carboxymuconate semialdehyde <=> 2-Aminomuconate semialdehyde. Reaction R04323: 2-Amino-3-carboxymuconate semialdehyde <=> 2-Aminomuconate semialdehyde + CO2 [EC 4.1.1.45]. Catalysed by aminocarboxymuconate-semialdehyde decarboxylase (ACMSD, K03392).
Step 7: 2-Aminomuconate semialdehyde <=> 2-Aminomuconate. Reaction R03889: 2-Aminomuconate semialdehyde + NAD+ + H2O <=> 2-Aminomuconate + H+ + NADH [EC 1.2.1.32]. Catalysed by aminomuconate-semialdehyde/2-hydroxymuconate-6-semialdehyde dehydrogenase (dmpC, xylG, K10217); aminomuconate-semialdehyde dehydrogenase (ALDH8A1, K23234).

Reductive acetyl-CoA pathway (Wood-Ljungdahl pathway) (module M00377):
Step 1: CO2 <=> CO. Reaction R07157: CO + H2O + 2 Oxidized ferredoxin <=> CO2 + 2 Reduced ferredoxin + 2 H+ [EC 1.2.7.4]. Catalysed by anaerobic carbon-monoxide dehydrogenase, CODH/ACS complex subunit alpha (cdhA, K00192); anaerobic carbon-monoxide dehydrogenase, CODH/ACS complex subunit epsilon (cdhB, K00195); anaerobic carbon-monoxide dehydrogenase iron sulfur subunit (cooF, K00196); anaerobic carbon-monoxide dehydrogenase catalytic subunit (cooS, acsA, K00198).
Step 2: From the substrate of step 1: CO2 <=> Formate. Reaction R00134: Formate + NADP+ <=> CO2 + NADPH + H+ [EC 1.17.1.10]. Catalysed by formate dehydrogenase (NADP+) alpha subunit (fdhA, K05299); formate dehydrogenase (NADP+) beta subunit (fdhB, K15022). Alternatively: Reaction R12754: CO2 + Hydrogen <=> Formate [EC 1.17.98.5, 1.17.98.-]. Catalysed by formate dehydrogenase (hydrogenase) / hydrogen-dependent carbon dioxide reductase (fdhF, K22015); iron hydrogenase HydA2 (hydA2, K25123); FeS-containing electron transfer protein (hycB, K25124).
Step 3: Formate + Tetrahydrofolate <=> 10-Formyltetrahydrofolate. Reaction R00943: Tetrahydrofolate + Formate + ATP <=> ADP + Orthophosphate + 10-Formyltetrahydrofolate [EC 6.3.4.3]. Catalysed by methylenetetrahydrofolate dehydrogenase (NADP+) / methenyltetrahydrofolate cyclohydrolase / formyltetrahydrofolate synthetase (MTHFD, K00288); formate--tetrahydrofolate ligase (fhs, K01938); monofunctional C1-tetrahydrofolate synthase, mitochondrial (MTHFD1L, K13402).
Step 4: 10-Formyltetrahydrofolate <=> 5,10-Methenyltetrahydrofolate. Reaction R01655: 5,10-Methenyltetrahydrofolate + H2O <=> 10-Formyltetrahydrofolate + H+ [EC 3.5.4.9]. Catalysed by methylenetetrahydrofolate dehydrogenase (NADP+) / methenyltetrahydrofolate cyclohydrolase / formyltetrahydrofolate synthetase (MTHFD, K00288); methylenetetrahydrofolate dehydrogenase (NADP+) / methenyltetrahydrofolate cyclohydrolase (folD, K01491); methenyltetrahydrofolate cyclohydrolase (fchA, K01500); methylenetetrahydrofolate dehydrogenase(NAD+) / 5,10-methenyltetrahydrofolate cyclohydrolase (MTHFD2, K13403).
Step 5: 5,10-Methenyltetrahydrofolate <=> 5,10-Methylenetetrahydrofolate. Reaction R01220: 5,10-Methylenetetrahydrofolate + NADP+ <=> 5,10-Methenyltetrahydrofolate + NADPH [EC 1.5.1.5]. Catalysed by methylenetetrahydrofolate dehydrogenase (NADP+) / methenyltetrahydrofolate cyclohydrolase / formyltetrahydrofolate synthetase (MTHFD, K00288); methylenetetrahydrofolate/methylenetetrahydromethanopterin dehydrogenase (NADP+) (mtdA, K00300); methylenetetrahydrofolate dehydrogenase (NADP+) / methenyltetrahydrofolate cyclohydrolase (folD, K01491).
Step 6: 5,10-Methylenetetrahydrofolate <=> 5-Methyltetrahydrofolate. Reaction R07168: 5-Methyltetrahydrofolate + NAD+ <=> 5,10-Methylenetetrahydrofolate + NADH + H+ [EC 1.5.1.20, 1.5.1.54]. Catalysed by methylenetetrahydrofolate reductase (NADH) (metF, MTHFR, K00297); methionine synthase / methylenetetrahydrofolate reductase (NADH) (yitJ, K24042); methylenetetrahydrofolate reductase [NAD(P)H] (K25009).
Step 7: CO + 5-Methyltetrahydrofolate => Tetrahydrofolate + Acetyl-CoA. Reaction R02289: 5-Methyltetrahydrofolate + Co(I) corrinoid protein + H+ <=> Methyl-Co(III) corrinoid protein + Tetrahydrofolate [EC 2.1.1.258, 2.1.1.378, 2.1.1.385, 2.1.1.389]. Catalysed by 5-methyltetrahydrofolate corrinoid/iron sulfur protein methyltransferase (acsE, K15023); [methyl-Co(III) glycine betaine-specific corrinoid protein]---tetrahydrofolate methyltransferase (mtgA, K25221); [methyl-Co(III) methoxylated-aromatic-compound-specific corrinoid protein]---tetrahydrofolate methyltransferase (mtvA, K25915). Then: Reaction R08433: Acetyl-CoA + Co(I) corrinoid protein + H+ <=> CO + Methyl-Co(III) corrinoid protein + CoA [EC 2.3.1.169]. Catalysed by acetyl-CoA synthase (acsB, K14138). Alternatively: Reaction R10243: Tetrahydrofolate + Acetyl-CoA <=> 5-Methyltetrahydrofolate + CoA + CO [EC 2.1.1.258, 2.3.1.169]. Catalysed by acetyl-CoA decarbonylase/synthase, CODH/ACS complex subunit delta (cdhD, acsD, K00194); acetyl-CoA decarbonylase/synthase, CODH/ACS complex subunit gamma (cdhE, acsC, K00197); acetyl-CoA synthase (acsB, K14138); 5-methyltetrahydrofolate corrinoid/iron sulfur protein methyltransferase (acsE, K15023).

Pyridoxal phosphate biosynthesis, erythrose-4P => pyridoxal-P (module M00124):
Step 1: D-Erythrose 4-phosphate <=> 4-Phospho-D-erythronate. Reaction R01825: D-Erythrose 4-phosphate + NAD+ + H2O <=> 4-Phospho-D-erythronate + NADH + H+ [EC 1.2.1.72]. Catalysed by D-erythrose 4-phosphate dehydrogenase (epd, K03472).
Step 2: 4-Phospho-D-erythronate <=> 2-Oxo-3-hydroxy-4-phosphobutanoate. Reaction R04210: 4-Phospho-D-erythronate + NAD+ <=> 2-Oxo-3-hydroxy-4-phosphobutanoate + NADH + H+ [EC 1.1.1.290]. Catalysed by erythronate-4-phosphate dehydrogenase (pdxB, K03473).
Step 3: 2-Oxo-3-hydroxy-4-phosphobutanoate <=> O-Phospho-4-hydroxy-L-threonine. Reaction R05085: O-Phospho-4-hydroxy-L-threonine + 2-Oxoglutarate <=> 2-Oxo-3-hydroxy-4-phosphobutanoate + L-Glutamate [EC 2.6.1.52]. Catalysed by phosphoserine aminotransferase (serC, PSAT1, K00831).
Step 4: O-Phospho-4-hydroxy-L-threonine <=> 2-Amino-3-oxo-4-phosphonooxybutyrate. Reaction R05681: O-Phospho-4-hydroxy-L-threonine + NAD+ <=> 2-Amino-3-oxo-4-phosphonooxybutyrate + NADH + H+ [EC 1.1.1.262]. Catalysed by 4-hydroxythreonine-4-phosphate dehydrogenase (pdxA, K00097).
Step 5: 2-Amino-3-oxo-4-phosphonooxybutyrate <=> 3-Amino-2-oxopropyl phosphate. Reaction R07406: 2-Amino-3-oxo-4-phosphonooxybutyrate <=> 3-Amino-2-oxopropyl phosphate + CO2 [EC 1.1.1.262]. Catalysed by 4-hydroxythreonine-4-phosphate dehydrogenase (pdxA, K00097).
Step 6: 3-Amino-2-oxopropyl phosphate <=> Pyridoxine phosphate. Reaction R05838: 3-Amino-2-oxopropyl phosphate + 1-Deoxy-D-xylulose 5-phosphate <=> Pyridoxine phosphate + Orthophosphate + 2 H2O [EC 2.6.99.2]. Catalysed by pyridoxine 5-phosphate synthase (pdxJ, K03474).
Step 7: Pyridoxine phosphate <=> Pyridoxal phosphate. Reaction R00278: Pyridoxine phosphate + Oxygen <=> Hydrogen peroxide + Pyridoxal phosphate [EC 1.4.3.5]. Catalysed by pyridoxamine 5'-phosphate oxidase (pdxH, PNPO, K00275).

C5 isoprenoid biosynthesis, mevalonate pathway (module M00095):
Step 1: Acetyl-CoA <=> Acetoacetyl-CoA. Reaction R00238 (ACAT, fadA, ACAA2, HADHB, ACAA1), as in step 28 of module M00087.
Step 2: Acetoacetyl-CoA + Acetyl-CoA <=> (S)-3-Hydroxy-3-methylglutaryl-CoA. Reaction R01978 (HMGCS), as in step 2 of module M00849.
Step 3: (S)-3-Hydroxy-3-methylglutaryl-CoA <=> (R)-Mevalonate. Reaction R02082 (HMGCR), as in step 3 of module M00849.
Step 4: (R)-Mevalonate <=> (R)-5-Phosphomevalonate. Reaction R02245 (MVK), as in step 4 of module M00849.
Step 5: (R)-5-Phosphomevalonate <=> (R)-5-Diphosphomevalonate. Reaction R03245: ATP + (R)-5-Phosphomevalonate <=> ADP + (R)-5-Diphosphomevalonate [EC 2.7.4.2]. Catalysed by phosphomevalonate kinase (mvaK2, K00938); phosphomevalonate kinase (PMVK, K13273).
Step 6: (R)-5-Diphosphomevalonate <=> Isopentenyl diphosphate. Reaction R01121: ATP + (R)-5-Diphosphomevalonate <=> ADP + Orthophosphate + Isopentenyl diphosphate + CO2 [EC 4.1.1.33]. Catalysed by diphosphomevalonate decarboxylase (MVD, mvaD, K01597).
Step 7: Isopentenyl diphosphate <=> Dimethylallyl diphosphate. Reaction R01123 (idi), as in step 11 of module M00849.

Nocardicin A biosynthesis, L-pHPG + arginine + serine => nocardicin A (module M00736):
Step 1: L-4-Hydroxyphenylglycine + L-Arginine + L-Serine <=> Nocardicin G. Reaction R10880: 5 ATP + 3 L-4-Hydroxyphenylglycine + L-Arginine + L-Serine + H2O <=> 5 AMP + 5 Diphosphate + Nocardicin G + L-4-Hydroxyphenylglycyl-L-arginine. Catalysed by MbtH protein (mbtH, nocI, K05375); nocardicin nonribosomal peptide synthetase NocA (nocA, K19102); nocardicin nonribosomal peptide synthetase NocB (nocB, K19103).
Step 2: Nocardicin G <=> Isonocardicin C. Reaction R10881: S-Adenosyl-L-methionine + Nocardicin G <=> 5'-Methylthioadenosine + Isonocardicin C [EC 2.5.1.38]. Catalysed by isonocardicin synthase (nat, K19104).
Step 3: Reaction R10883: Isonocardicin C <=> Nocardicin C [EC 5.1.1.14]. Catalysed by nocardicin-A epimerase (nocJ, K19105).
Step 4: Nocardicin C <=> Nocardicin A. Reaction R10882: Nocardicin C + 4 Reduced ferredoxin + 4 H+ + 2 Oxygen <=> Nocardicin A + 4 Oxidized ferredoxin + 3 H2O [EC 1.14.15.43, 1.14.13.-]. Catalysed by nocardicin C N-oxygenase (nocL, K19106).
Step 5: From the product of step 1: Reaction R10903: Nocardicin G <=> Nocardicin E.
Step 6: Nocardicin E <=> Isonocardicin A. Reaction R03072: S-Adenosyl-L-methionine + Nocardicin E <=> 5'-Methylthioadenosine + Isonocardicin A [EC 2.5.1.38]. Catalysed by isonocardicin synthase (nat, K19104).
Step 7: Reaction R03073: Isonocardicin A <=> Nocardicin A [EC 5.1.1.14]. Catalysed by nocardicin-A epimerase (nocJ, K19105).

Incomplete reductive citrate cycle, acetyl-CoA => oxoglutarate (module M00620):
Step 1: Acetyl-CoA <=> Pyruvate. Reaction R01196 (porA, porB, porD, porC, korA, korB, vorG, por), as in step 1 of module M00173.
Step 2: Pyruvate <=> Oxaloacetate. Reaction R00344 (PC, pycA, pycB), as in the alternative to steps 2-3 of module M00173.
Step 3: Oxaloacetate <=> (S)-Malate. Reaction R00342 (mdh, MDH1, MDH2), as in step 4 of module M00173.
Step 4: (S)-Malate <=> Fumarate. Reaction R01082 (fumD, fumA, fumB, fumC, fumE), as in step 12 of module M00376.
Step 5: Fumarate <=> Succinate. Reaction R10660: Fumarate + Coenzyme M + Coenzyme B <=> Succinate + Coenzyme M 7-mercaptoheptanoylthreonine-phosphate heterodisulfide [EC 1.3.4.1]. Catalysed by fumarate reductase (CoM/CoB) subunit A (tfrA, K18209); fumarate reductase (CoM/CoB) subunit B (tfrB, K18210).
Step 6: Succinate <=> Succinyl-CoA. Reaction R00405 (sucD, sucC), as in step 7 of module M00173.
Step 7: Succinyl-CoA <=> 2-Oxoglutarate. Reaction R01197 (korA, korB, korD, korC), as in step 8 of module M00173.

Semi-phosphorylative Entner-Doudoroff pathway, gluconate/galactonate => glycerate-3P (module M00633):
Step 1: D-Gluconic acid <=> 2-Dehydro-3-deoxy-D-gluconate. Reaction R01538: D-Gluconic acid <=> 2-Dehydro-3-deoxy-D-gluconate + H2O [EC 4.2.1.140, 4.2.1.39]. Catalysed by gluconate/galactonate dehydratase (gnaD, K05308).
Step 2: 2-Dehydro-3-deoxy-D-gluconate <=> 2-Dehydro-3-deoxy-6-phospho-D-gluconate. Reaction R01541: ATP + 2-Dehydro-3-deoxy-D-gluconate <=> ADP + 2-Dehydro-3-deoxy-6-phospho-D-gluconate [EC 2.7.1.178, 2.7.1.45]. Catalysed by 2-dehydro-3-deoxygluconokinase (kdgK, K00874); 2-dehydro-3-deoxyglucono/galactono-kinase (sskdgK, K18126); 2-dehydro-3-deoxyglucono/galactono-kinase (kdgK1_2, K28886).
Step 3: Reaction R05605: 2-Dehydro-3-deoxy-6-phospho-D-gluconate <=> D-Glyceraldehyde 3-phosphate + Pyruvate [EC 4.1.2.14, 4.1.2.55]. Catalysed by 2-dehydro-3-deoxyphosphogluconate aldolase / (4S)-4-hydroxy-2-oxoglutarate aldolase (eda, K01625); 2-dehydro-3-deoxy-phosphogluconate/2-dehydro-3-deoxy-6-phosphogalactonate aldolase (kdpgA, K11395); 2-dehydro-3-deoxy-phosphogluconate aldolase (dgaF, K17463); 2-dehydro-3-deoxy-phosphogluconate/2-dehydro-3-deoxy-6-phosphogalactonate aldolase (kdgA, K28887).
Step 4: New starting compound: D-Galactonate <=> 2-Dehydro-3-deoxy-D-galactonate. Reaction R03033: D-Galactonate <=> 2-Dehydro-3-deoxy-D-galactonate + H2O [EC 4.2.1.140, 4.2.1.6]. Catalysed by galactonate dehydratase (dgoD, K01684); gluconate/galactonate dehydratase (gnaD, K05308).
Step 5: 2-Dehydro-3-deoxy-D-galactonate <=> 2-Dehydro-3-deoxy-6-phospho-D-galactonate. Reaction R03387: ATP + 2-Dehydro-3-deoxy-D-galactonate <=> ADP + 2-Dehydro-3-deoxy-6-phospho-D-galactonate [EC 2.7.1.178, 2.7.1.58]. Catalysed by 2-dehydro-3-deoxygalactonokinase (dgoK, K00883); 2-dehydro-3-deoxyglucono/galactono-kinase (sskdgK, K18126).
Step 6: 2-Dehydro-3-deoxy-6-phospho-D-galactonate <=> D-Glyceraldehyde 3-phosphate. Reaction R01064: 2-Dehydro-3-deoxy-6-phospho-D-galactonate <=> Pyruvate + D-Glyceraldehyde 3-phosphate [EC 4.1.2.21, 4.1.2.55]. Catalysed by 2-dehydro-3-deoxyphosphogalactonate aldolase (dgoA, K01631); 2-dehydro-3-deoxy-phosphogluconate/2-dehydro-3-deoxy-6-phosphogalactonate aldolase (kdpgA, K11395); 2-dehydro-3-deoxy-phosphogluconate/2-dehydro-3-deoxy-6-phosphogalactonate aldolase (kdgA, K28887).
Step 7: D-Glyceraldehyde 3-phosphate <=> 3-Phospho-D-glycerate. Reaction R01058: D-Glyceraldehyde 3-phosphate + NADP+ + H2O <=> 3-Phospho-D-glycerate + NADPH + H+ [EC 1.2.1.9, 1.2.1.90]. Catalysed by glyceraldehyde-3-phosphate dehydrogenase (NADP+) (gapN, K00131); glyceraldehyde-3-phosphate dehydrogenase [NAD(P)+] (gapN, K18978). Alternatively: Reaction R10860: D-Glyceraldehyde 3-phosphate + NAD+ + H2O <=> 3-Phospho-D-glycerate + NADH + H+ [EC 1.2.1.90]. Catalysed by glyceraldehyde-3-phosphate dehydrogenase [NAD(P)+] (gapN, K18978).

Erythromycin biosynthesis, propanoyl-CoA + methylmalonyl-CoA => deoxyerythronolide B => erythromycin A/B (module M00774):
Step 1: Propanoyl-CoA + (S)-Methylmalonyl-CoA <=> 6-Deoxyerythronolide B. Reaction R00918: Propanoyl-CoA + 6 (S)-Methylmalonyl-CoA + 6 NADPH + 6 H+ <=> 6-Deoxyerythronolide B + 7 CoA + 6 CO2 + H2O + 6 NADP+ [EC 2.3.1.94]. Catalysed by 6-deoxyerythronolide-B synthase EryAI (eryAI, K10817); 6-deoxyerythronolide B synthase EryAII (eryAII, K24563); 6-deoxyerythronolide B synthase EryAIII (eryAIII, K24564).
Step 2: 6-Deoxyerythronolide B <=> Erythronolide B. Reaction R05270: 6-Deoxyerythronolide B + 2 Reduced ferredoxin + 2 H+ + Oxygen <=> Erythronolide B + 2 Oxidized ferredoxin + H2O [EC 1.14.15.35]. Catalysed by 6-deoxyerythronolide B hydroxylase (eryF, CYP107A, K14366).
Step 3: Erythronolide B <=> 3-O-alpha-Mycarosylerythronolide B. Reaction R05530: Erythronolide B + dTDP-L-mycarose <=> 3-O-alpha-Mycarosylerythronolide B + dTDP [EC 2.4.1.328]. Catalysed by erythronolide mycarosyltransferase (eryBV, K14367).
Step 4: 3-O-alpha-Mycarosylerythronolide B <=> Erythromycin D. Reaction R05531: dTDP-D-desosamine + 3-O-alpha-Mycarosylerythronolide B <=> Erythromycin D + dTDP [EC 2.4.1.278]. Catalysed by 3-alpha-mycarosylerythronolide B desosaminyl transferase (eryCIII, K14368); 3-alpha-mycarosylerythronolide B desosaminyl transferase auxiliary protein (eryCII, K15997).
Step 5: Erythromycin D <=> Erythromycin C. Reaction R05522: Erythromycin D + NADPH + H+ + Oxygen <=> Erythromycin C + NADP+ + H2O [EC 1.14.13.154]. Catalysed by erythromycin 12 hydroxylase (eryK, CYP113A, K14370).
Step 6: Erythromycin C <=> Erythromycin. Reaction R05520: S-Adenosyl-L-methionine + Erythromycin C <=> S-Adenosyl-L-homocysteine + Erythromycin [EC 2.1.1.254]. Catalysed by erythromycin 3''-O-methyltransferase (eryG, K14369).
Step 7: From the product of step 4: Erythromycin D <=> Erythromycin B. Reaction R05532: S-Adenosyl-L-methionine + Erythromycin D <=> S-Adenosyl-L-homocysteine + Erythromycin B [EC 2.1.1.254]. Catalysed by erythromycin 3''-O-methyltransferase (eryG, K14369).

Nicotine degradation, pyridine pathway, nicotine => 2,6-dihydroxypyridine/succinate semialdehyde (module M00810):
Step 1: Nicotine <=> (S)-6-Hydroxynicotine. Reaction R02860: Nicotine + Acceptor + H2O <=> (S)-6-Hydroxynicotine + Reduced acceptor [EC 1.5.99.4]. Catalysed by nicotine dehydrogenase subunit A (ndhA, K19818); nicotine dehydrogenase subunit B (ndhB, K19819); nicotine dehydrogenase subunit C (ndhC, K19820).
Step 2: (S)-6-Hydroxynicotine <=> 5-(6-Hydroxypyridin-3-yl)-1-methyl-3,4-dihydro-2H-pyrrol-1-ium. Reaction R13642: (S)-6-Hydroxynicotine + Oxygen <=> 5-(6-Hydroxypyridin-3-yl)-1-methyl-3,4-dihydro-2H-pyrrol-1-ium + Hydrogen peroxide. Catalysed by (S)-6-hydroxynicotine oxidase (nctB, 6-hlno, K19826).
Step 3: New starting compound: (R)-Nicotine <=> (R)-6-Hydroxynicotine. Reaction R07946: (R)-Nicotine + Acceptor + H2O <=> (R)-6-Hydroxynicotine + Reduced acceptor [EC 1.5.99.4]. Catalysed by nicotine dehydrogenase subunit A (ndhA, K19818); nicotine dehydrogenase subunit B (ndhB, K19819); nicotine dehydrogenase subunit C (ndhC, K19820).
Step 4: (R)-6-Hydroxynicotine <=> 5-(6-Hydroxypyridin-3-yl)-1-methyl-3,4-dihydro-2H-pyrrol-1-ium. Reaction R13644: (R)-6-Hydroxynicotine + Oxygen <=> 5-(6-Hydroxypyridin-3-yl)-1-methyl-3,4-dihydro-2H-pyrrol-1-ium + Hydrogen peroxide. Catalysed by (R)-6-hydroxynicotine oxidase (6-hdno, K19890).
Step 5: 5-(6-Hydroxypyridin-3-yl)-1-methyl-3,4-dihydro-2H-pyrrol-1-ium => 6-Hydroxypseudooxynicotine. Reaction R13643: 5-(6-Hydroxypyridin-3-yl)-1-methyl-3,4-dihydro-2H-pyrrol-1-ium + H2O <=> 6-Hydroxypseudooxynicotine [EC 1.5.3.5, 1.5.3.6]. Enzyme: (S)-6-hydroxynicotine oxidase.
Step 6: 6-Hydroxypseudooxynicotine <=> 2,6-Dihydroxypseudooxynicotine. Reaction R07514: 6-Hydroxypseudooxynicotine + Acceptor + H2O <=> 2,6-Dihydroxypseudooxynicotine + Reduced acceptor [EC 1.5.99.14]. Catalysed by 6-hydroxypseudooxynicotine dehydrogenase subunit alpha (kdhA, K19185); 6-hydroxypseudooxynicotine dehydrogenase subunit beta (kdhB, K19186); 6-hydroxypseudooxynicotine dehydrogenase subunit gamma (kdhL, K19187).
Step 7: 2,6-Dihydroxypseudooxynicotine <=> 2,6-Dihydroxypyridine + 4-Methylaminobutyrate. Reaction R07515: 2,6-Dihydroxypseudooxynicotine + H2O <=> 2,6-Dihydroxypyridine + 4-Methylaminobutyrate [EC 3.7.1.19]. Catalysed by 2,6-dihydroxypseudooxynicotine hydrolase (dhponh, K19188).
Step 8: 4-Methylaminobutyrate <=> Succinate semialdehyde. Reaction R10101: 4-Methylaminobutyrate + Oxygen + H2O <=> Succinate semialdehyde + Methylamine + Hydrogen peroxide [EC 1.5.3.21]. Catalysed by 4-methylaminobutanoate oxidase (methylamine-forming) (mao, K20155).

Lovastatin biosynthesis, malonyl-CoA => lovastatin acid (module M00893):
Step 1: Malonyl-CoA <=> Dihydromonacolin L-[acyl-carrier protein]. Reaction R07251: 9 Malonyl-CoA + 11 NADPH + 10 H+ + S-Adenosyl-L-methionine + Acyl-carrier protein <=> Dihydromonacolin L-[acyl-carrier protein] + 9 CoA + 9 CO2 + 11 NADP+ + S-Adenosyl-L-homocysteine + 6 H2O [EC 2.3.1.161]. Catalysed by lovastatin nonaketide synthase (LOVB, K20981); lovastatin enoyl reductase (LOVC, K20982).
Step 2: Dihydromonacolin L-[acyl-carrier protein] <=> Calystegin B2. Reaction R11187: Dihydromonacolin L-[acyl-carrier protein] + H2O <=> Acyl-carrier protein + Dihydromonacolin L acid [EC 3.1.2.31]. Catalysed by dihydromonacolin L-[lovastatin nonaketide synthase] thioesterase (LOVG, K20985).
Step 3: Calystegin B2 <=> 3alpha-Hydroxy-3,5-dihydromonacolin L acid. Reaction R10791: Dihydromonacolin L acid + Oxygen + [Reduced NADPH---hemoprotein reductase] <=> 3alpha-Hydroxy-3,5-dihydromonacolin L acid + [Oxidized NADPH---hemoprotein reductase] + H2O [EC 1.14.14.124, 1.14.13.197]. Catalysed by dihydromonacolin L/monacolin L hydroxylase (LOVA, CYP68R1, K20980).
Step 4: 3alpha-Hydroxy-3,5-dihydromonacolin L acid <=> Monacolin L acid. Reaction R10792: 3alpha-Hydroxy-3,5-dihydromonacolin L acid <=> Monacolin L acid + H2O [EC 1.14.14.124]. Catalysed by dihydromonacolin L/monacolin L hydroxylase (LOVA, CYP68R1, K20980).
Step 5: Monacolin L acid <=> Monacolin J acid. Reaction R10794: Monacolin L acid + Oxygen + [Reduced NADPH---hemoprotein reductase] <=> Monacolin J acid + [Oxidized NADPH---hemoprotein reductase] + H2O [EC 1.14.14.125, 1.14.13.198]. Catalysed by dihydromonacolin L/monacolin L hydroxylase (LOVA, CYP68R1, K20980).
Step 6: From the substrate of step 1: Malonyl-CoA <=> (S)-2-Methylbutanoyl-[acp]. Reaction R11445: 2 Malonyl-CoA + Acyl-carrier protein + 2 NADPH + 2 H+ + S-Adenosyl-L-methionine <=> (S)-2-Methylbutanoyl-[acp] + 2 CoA + 2 CO2 + 2 NADP+ + S-Adenosyl-L-homocysteine + H2O [EC 2.3.1.244]. Catalysed by 2-methylbutanoate polyketide synthase (LOVF, K20984).
Step 7: Monacolin J acid + (S)-2-Methylbutanoyl-[acp] <=> Lovastatin acid. Reaction R11126: Monacolin J acid + (S)-2-Methylbutanoyl-[acp] <=> Lovastatin acid + Acyl-carrier protein [EC 2.3.1.238]. Catalysed by monacolin J acid methylbutanoate transferase (LOVD, K20983).

Nicotine degradation, pyrrolidine pathway, nicotine => succinate semialdehyde (module M00811):
Step 1: (R,S)-Nicotine <=> N-Methylmyosmine. Reaction R11175: Nicotine + 2 Ferricytochrome c <=> N-Methylmyosmine + 2 Ferrocytochrome c + 2 H+ [EC 1.4.2.2, 1.5.3.-]. Catalysed by nicotine dehydrogenase (nox, nicA2, K20169).
Step 2: N-Methylmyosmine <=> Pseudooxynicotine. Reaction R11176: N-Methylmyosmine + H2O <=> Pseudooxynicotine. Non-enzymatic.
Step 3: Pseudooxynicotine <=> 4-Oxo-1-(3-pyridyl)-1-butanone. Reaction R10103: Pseudooxynicotine + H2O + 2 Ferricytochrome c <=> 4-Oxo-1-(3-pyridyl)-1-butanone + Methylamine + 2 Ferrocytochrome c + 2 H+ [EC 1.4.2.3]. Catalysed by pseudooxynicotine dehydrogenase (pao, K20158).
Step 4: 4-Oxo-1-(3-pyridyl)-1-butanone <=> 3-Succinoylpyridine. Reaction R10105: 4-Oxo-1-(3-pyridyl)-1-butanone + NADP+ + H2O <=> 3-Succinoylpyridine + NADPH + H+ [EC 1.2.1.83]. Catalysed by 3-succinoylsemialdehyde-pyridine dehydrogenase (sap, K19700).
- Alternative to steps 3-4: Pseudooxynicotine <=> 3-Succinoylpyridine. Reaction R11178: Pseudooxynicotine + H2O <=> 3-Succinoylpyridine + Methylamine. Catalysed by nicotine oxidoreductase (nicA1, K20170).
Step 5: 3-Succinoylpyridine <=> 6-Hydroxy-3-succinoylpyridine. Reaction R11179: 3-Succinoylpyridine + H2O + Acceptor <=> 6-Hydroxy-3-succinoylpyridine + Reduced acceptor [EC 1.5.99.-]. Catalysed by 3-succinoylpyridine monooxygenase subunit A (spmA, K20171); 3-succinoylpyridine monooxygenase subunit C (spmC, K20172).
Step 6: 6-Hydroxy-3-succinoylpyridine <=> 2,5-Dihydroxypyridine + Succinate semialdehyde. Reaction R09472: 6-Hydroxy-3-succinoylpyridine + 2 NADH + 2 H+ + Oxygen <=> 2,5-Dihydroxypyridine + Succinate semialdehyde + 2 NAD+ + H2O [EC 1.14.13.163]. Catalysed by 6-hydroxy-3-succinoylpyridine 3-monooxygenase (hspA, K15359); 6-hydroxy-3-succinoylpyridine 3-monooxygenase (hspB, K18276).

Bacilysin biosynthesis, prephenate => bacilysin (module M00787):
Step 1: Prephenate <=> 3-[(4R)-4-Hydroxycyclohexa-1,5-dien-1-yl]-2-oxopropanoate. Reaction R10934: Prephenate <=> 3-[(4R)-4-Hydroxycyclohexa-1,5-dien-1-yl]-2-oxopropanoate + CO2 [EC 4.1.1.100]. Catalysed by prephenate decarboxylase (bacA, K19546).
Step 2: Reaction R11065: 3-[(4R)-4-Hydroxycyclohexa-1,5-dien-1-yl]-2-oxopropanoate <=> 3-[(1E,4R)-4-Hydroxycyclohex-2-en-1-ylidene]-2-oxopropanoate [EC 5.3.3.19]. Catalysed by 3-[(4R)-4-hydroxycyclohexa-1,5-dien-1-yl]-2-oxopropanoate isomerase (bacB, K19547).
Step 3: Reaction R11066: 3-[(1E,4R)-4-Hydroxycyclohex-2-en-1-ylidene]-2-oxopropanoate <=> (3E)-3-[(1R,5R,6S)-5-Hydroxy-7-oxabicyclo[4.1.0]heptan-2-ylidene]-2-oxopropanoate.
Step 4: (3E)-3-[(1R,5R,6S)-5-Hydroxy-7-oxabicyclo[4.1.0]heptan-2-ylidene]-2-oxopropanoate <=> 3-[(1R,2S,5R,6S)-5-Hydroxy-7-oxabicyclo[4.1.0]heptan-2-yl]-2-oxopropanoate. Reaction R11067: (3E)-3-[(1R,5R,6S)-5-Hydroxy-7-oxabicyclo[4.1.0]heptan-2-ylidene]-2-oxopropanoate + NADH + H+ <=> 3-[(1R,2S,5R,6S)-5-Hydroxy-7-oxabicyclo[4.1.0]heptan-2-yl]-2-oxopropanoate + NAD+. Catalysed by bacilysin biosynthesis oxidoreductase BacG (bacG, K19550).
Step 5: 3-[(1R,2S,5R,6S)-5-Hydroxy-7-oxabicyclo[4.1.0]heptan-2-yl]-2-oxopropanoate <=> L-Dihydroanticapsin. Reaction R11068: 3-[(1R,2S,5R,6S)-5-Hydroxy-7-oxabicyclo[4.1.0]heptan-2-yl]-2-oxopropanoate + L-Phenylalanine <=> L-Dihydroanticapsin + Phenylpyruvate. Catalysed by bacilysin biosynthesis transaminase BacF (bacF, K19549).
Step 6: L-Dihydroanticapsin <=> L-Anticapsin. Reaction R10917: L-Dihydroanticapsin + NAD+ <=> L-Anticapsin + NADH + H+ [EC 1.1.1.385]. Catalysed by dihydroanticapsin dehydrogenase (bacC, K19548).
Step 7: L-Anticapsin <=> Bacilysin. Reaction R11064: L-Anticapsin + L-Alanine + ATP <=> Bacilysin + Orthophosphate + ADP [EC 6.3.2.49]. Catalysed by L-alanine-L-anticapsin ligase (bacD, K13037).

Staphyloferrin B biosynthesis, L-serine => staphyloferrin B (module M00875):
Step 1: L-Serine <=> O-Phospho-L-serine. Reaction R12344: ATP + L-Serine <=> ADP + O-Phospho-L-serine [EC 2.7.1.225]. Catalysed by L-serine kinase (ATP) / ParB family transcriptional regulator, heme-responsive regulator (sbnI, K23371).
Step 2: O-Phospho-L-serine <=> N-[(2S)-2-Amino-2-carboxyethyl]-L-glutamate. Reaction R11705: O-Phospho-L-serine + L-Glutamate <=> N-[(2S)-2-Amino-2-carboxyethyl]-L-glutamate + Orthophosphate [EC 2.5.1.140]. Catalysed by N-(2-amino-2-carboxyethyl)-L-glutamate synthase (sbnA, K21949).
Step 3: N-[(2S)-2-Amino-2-carboxyethyl]-L-glutamate <=> L-2,3-Diaminopropanoate. Reaction R11655: N-[(2S)-2-Amino-2-carboxyethyl]-L-glutamate + NAD+ + H2O <=> 2-Oxoglutarate + L-2,3-Diaminopropanoate + NADH + H+ [EC 1.5.1.51]. Catalysed by N-[(2S)-2-amino-2-carboxyethyl]-L-glutamate dehydrogenase (sbnB, K21721).
Step 4: L-2,3-Diaminopropanoate + Citrate <=> 2-[(L-Alanin-3-ylcarbamoyl)methyl]-2-hydroxybutanedioate. Reaction R12308: ATP + L-2,3-Diaminopropanoate + Citrate <=> AMP + Diphosphate + 2-[(L-Alanin-3-ylcarbamoyl)methyl]-2-hydroxybutanedioate [EC 6.3.2.54]. Catalysed by L-2,3-diaminopropanoate---citrate ligase (sbnE, K23372).
Step 5: 2-[(L-Alanin-3-ylcarbamoyl)methyl]-2-hydroxybutanedioate <=> 2-[(2-Aminoethylcarbamoyl)methyl]-2-hydroxybutanedioate. Reaction R12309: 2-[(L-Alanin-3-ylcarbamoyl)methyl]-2-hydroxybutanedioate <=> 2-[(2-Aminoethylcarbamoyl)methyl]-2-hydroxybutanedioate + CO2 [EC 4.1.1.117]. Catalysed by 2-[(L-alanin-3-ylcarbamoyl)methyl]-2-hydroxybutanedioate decarboxylase (sbnH, K23373).
Step 6: 2-[(2-Aminoethylcarbamoyl)methyl]-2-hydroxybutanedioate <=> 2-[(L-Alanin-3-ylcarbamoyl)methyl]-3-(2-aminoethylcarbamoyl)-2-hydroxypropanoate. Reaction R12311: ATP + 2-[(2-Aminoethylcarbamoyl)methyl]-2-hydroxybutanedioate + L-2,3-Diaminopropanoate <=> AMP + Diphosphate + 2-[(L-Alanin-3-ylcarbamoyl)methyl]-3-(2-aminoethylcarbamoyl)-2-hydroxypropanoate [EC 6.3.2.55]. Catalysed by 2-[(L-alanin-3-ylcarbamoyl)methyl]-3-(2-aminoethylcarbamoyl)-2-hydroxypropanoate/diaminobutyryl-citryl-ethanolamine synthase (sbnF, acsC, K23374).
Step 7: 2-[(L-Alanin-3-ylcarbamoyl)methyl]-3-(2-aminoethylcarbamoyl)-2-hydroxypropanoate <=> Staphyloferrin B. Reaction R12312: ATP + 2-[(L-Alanin-3-ylcarbamoyl)methyl]-3-(2-aminoethylcarbamoyl)-2-hydroxypropanoate + 2-Oxoglutarate <=> AMP + Diphosphate + Staphyloferrin B [EC 6.3.2.56]. Catalysed by staphyloferrin B/achromobactin synthase (sbnC, acsA, K23375).

Cannabidiol biosynthesis, malonyl-CoA => cannabidiol/dronabinol (module M00894):
Step 1: Malonyl-CoA <=> 3,5,7-Trioxododecanoyl-CoA. Reaction R10171: 3 Malonyl-CoA + Hexanoyl-CoA <=> 3 CoA + 3,5,7-Trioxododecanoyl-CoA + 3 CO2 [EC 2.3.1.206]. Catalysed by 3,5,7-trioxododecanoyl-CoA synthase (OLS, K20503).
Step 2: 3,5,7-Trioxododecanoyl-CoA <=> 2,4-Dihydroxy-6-pentylbenzoate. Reaction R10278: 3,5,7-Trioxododecanoyl-CoA <=> CoA + 2,4-Dihydroxy-6-pentylbenzoate [EC 4.4.1.26]. Catalysed by olivetolic acid cyclase (OAC, K20508).
Step 3: 2,4-Dihydroxy-6-pentylbenzoate <=> Cannabigerolate. Reaction R10176: Geranyl diphosphate + 2,4-Dihydroxy-6-pentylbenzoate <=> Diphosphate + Cannabigerolate [EC 2.5.1.102]. Catalysed by geranyl-pyrophosphate---olivetolic acid geranyltransferase (PT4, K27602).
Step 4: Cannabigerolate <=> Cannabidiolic acid. Reaction R10160: Cannabigerolate + Oxygen <=> Cannabidiolic acid + Hydrogen peroxide [EC 1.21.3.8]. Catalysed by cannabidiolic acid synthase (CBDAS, K20502).
Step 5: Cannabidiolic acid <=> Cannabidiol. Reaction R12103: Cannabidiolic acid <=> Cannabidiol + CO2. Non-enzymatic.
Step 6: From the product of step 3: Cannabigerolate <=> Delta9-Tetrahydrocannabinolate. Reaction R12101: Cannabigerolate + Oxygen <=> Delta9-Tetrahydrocannabinolate + Hydrogen peroxide [EC 1.21.3.7]. Catalysed by tetrahydrocannabinolic acid synthase (THCAS, K20501).
Step 7: Delta9-Tetrahydrocannabinolate <=> Dronabinol. Reaction R12102: Delta9-Tetrahydrocannabinolate <=> Dronabinol + CO2. Non-enzymatic.

Lysine degradation, bacteria, L-lysine => succinate (module M00956):
Step 1: L-Lysine <=> Cadaverine. Reaction R00462: L-Lysine <=> Cadaverine + CO2 [EC 4.1.1.18]. Catalysed by lysine decarboxylase (ldcC, cadA, K01582); lysine decarboxylase (desA, bibA, K28682).
Step 2: Cadaverine <=> 5-Aminopentanal. Reaction R12214: Cadaverine + 2-Oxoglutarate <=> 5-Aminopentanal + L-Glutamate [EC 2.6.1.82]. Catalysed by putrescine aminotransferase (patA, K09251).
Step 3: 5-Aminopentanal <=> 5-Aminopentanoate. Reaction R12215: 5-Aminopentanal + NAD+ + H2O <=> 5-Aminopentanoate + NADH + H+ [EC 1.2.1.19]. Catalysed by aminobutyraldehyde dehydrogenase (prr, K00137).
Step 4: 5-Aminopentanoate <=> 5-Oxopentanoate. Reaction R02274 (gabT, davT), as in step 3 of module M00957.
Step 5: 5-Oxopentanoate <=> Glutarate. Reaction R02401 (gabD), as in step 4 of module M00957.
Step 6: Glutarate + 2-Oxoglutarate <=> (S)-2-Hydroxyglutarate + Succinate. Reaction R12216 (csiD), as in step 5 of module M00957.
Step 7: (S)-2-Hydroxyglutarate <=> 2-Oxoglutarate. Reaction R12217 (lhgO), as in step 6 of module M00957.

Fosfomycin biosynthesis, phosphoenolpyruvate => fosfomycin (module M00903):
Step 1: Reaction R00661: Phosphoenolpyruvate <=> 3-Phosphonopyruvate [EC 5.4.2.9]. Catalysed by phosphoenolpyruvate phosphomutase (pepM, K01841); phosphoenolpyruvate phosphomutase / 2-hydroxyethylphosphonate cytidylyltransferase (fom1, K23999).
Step 2: 3-Phosphonopyruvate <=> Phosphonoacetaldehyde. Reaction R04053: 3-Phosphonopyruvate <=> Phosphonoacetaldehyde + CO2 [EC 4.1.1.82]. Catalysed by phosphonopyruvate decarboxylase (K09459).
Step 3: Phosphonoacetaldehyde <=> 2-Hydroxyethylphosphonate. Reaction R08861: Phosphonoacetaldehyde + NADPH + H+ <=> 2-Hydroxyethylphosphonate + NADP+. Catalysed by phosphonoacetaldehyde reductase (fomC, K12901).
Step 4: 2-Hydroxyethylphosphonate <=> Cytidine 5'-{[hydroxy(2-hydroxyethyl)phosphonoyl]phosphate}. Reaction R12498: 2-Hydroxyethylphosphonate + CTP <=> Cytidine 5'-{[hydroxy(2-hydroxyethyl)phosphonoyl]phosphate} + Diphosphate [EC 2.7.7.104]. Catalysed by phosphoenolpyruvate phosphomutase / 2-hydroxyethylphosphonate cytidylyltransferase (fom1, K23999).
Step 5: Cytidine 5'-{[hydroxy(2-hydroxyethyl)phosphonoyl]phosphate} <=> Cytidine 5'-({hydroxy[(S)-2-hydroxypropyl]phosphonoyl}phosphate). Reaction R12497: 2 S-Adenosyl-L-methionine + Cytidine 5'-{[hydroxy(2-hydroxyethyl)phosphonoyl]phosphate} + Reduced acceptor <=> S-Adenosyl-L-homocysteine + 5'-Deoxyadenosine + L-Methionine + Cytidine 5'-({hydroxy[(S)-2-hydroxypropyl]phosphonoyl}phosphate) + Acceptor [EC 2.1.1.308]. Catalysed by phosphonoacetaldehyde methylase (fom3, K12902).
Step 6: Cytidine 5'-({hydroxy[(S)-2-hydroxypropyl]phosphonoyl}phosphate) <=> (S)-2-Hydroxypropylphosphonate. Reaction R12499: Cytidine 5'-({hydroxy[(S)-2-hydroxypropyl]phosphonoyl}phosphate) + H2O <=> (S)-2-Hydroxypropylphosphonate + CMP [EC 3.6.1.-]. Catalysed by HPP-CMP hydrolase (fomD, K24000).
Step 7: (S)-2-Hydroxypropylphosphonate <=> Fosfomycin. Reaction R08863: (S)-2-Hydroxypropylphosphonate + Hydrogen peroxide <=> Fosfomycin + 2 H2O [EC 1.11.1.23]. Catalysed by (S)-2-hydroxypropylphosphonic acid epoxidase (fom4, K12903); (S)-2-hydroxypropylphosphonic acid epoxidase (hppE, K22392).

Adenine ribonucleotide degradation, AMP => Urate (module M00958):
Step 1: AMP <=> IMP. Reaction R00181: AMP + H2O <=> IMP + Ammonia [EC 3.5.4.17, 3.5.4.6]. Catalysed by AMP deaminase (AMPD, K01490).
Step 2: IMP <=> Inosine. Reaction R01126: IMP + H2O <=> Inosine + Orthophosphate [EC 3.1.3.5, 3.1.3.99, 3.1.3.-]. Catalysed by 5'-nucleotidase (K01081); 5'-nucleotidase (nagD, K02566); 5'/3'-nucleotidase (surE, K03787); 2',3'-cyclic-nucleotide 2'-phosphodiesterase / 3'-nucleotidase / 5'-nucleotidase (yfkN, K08693); 5'-nucleotidase / UDP-sugar diphosphatase (ushA, K11751); IMP and pyridine-specific 5'-nucleotidase (ISN1, K18550); 5'-nucleotidase (NT5E, CD73, K19970); GMP/IMP 5'-nucleotidase (yrfG, K20881).
Step 3: From the substrate of step 1: AMP <=> Adenosine. Reaction R00183: AMP + H2O <=> Adenosine + Orthophosphate [EC 3.1.3.5]. Catalysed by 5'-nucleotidase (K01081); 5'-nucleotidase (nagD, K02566); 5'/3'-nucleotidase (surE, K03787); 2',3'-cyclic-nucleotide 2'-phosphodiesterase / 3'-nucleotidase / 5'-nucleotidase (yfkN, K08693); 5'-nucleotidase / UDP-sugar diphosphatase (ushA, K11751); 5'-nucleotidase (NT5E, CD73, K19970).
Step 4: Adenosine <=> Inosine. Reaction R01560: Adenosine + H2O <=> Inosine + Ammonia [EC 3.5.4.4]. Catalysed by adenosine deaminase (add, ADA, K01488); purine-nucleoside/S-methyl-5'-thioadenosine phosphorylase / adenosine deaminase (LACC1, yfiH, K05810); adenosine deaminase CECR1 (CECR1, ADA2, K19572).
Step 5: Inosine <=> Hypoxanthine. Reaction R01863: Inosine + Orthophosphate <=> Hypoxanthine + alpha-D-Ribose 1-phosphate [EC 2.4.2.1, 2.4.2.15]. Catalysed by purine-nucleoside phosphorylase (punA, PNP, K03783); purine-nucleoside phosphorylase (deoD, K03784); purine-nucleoside/S-methyl-5'-thioadenosine phosphorylase / adenosine deaminase (LACC1, yfiH, K05810); purine/pyrimidine-nucleoside phosphorylase (ppnP, K09913).
Step 6: Hypoxanthine <=> Xanthine. Reaction R01768: Hypoxanthine + NAD+ + H2O <=> Xanthine + NADH + H+ [EC 1.17.1.4]. Catalysed by xanthine dehydrogenase molybdenum-binding subunit (ygeS, xdhA, K00087); xanthine dehydrogenase/oxidase (XDH, K00106); xanthine dehydrogenase YagR molybdenum-binding subunit (yagR, K11177); xanthine dehydrogenase YagS FAD-binding subunit (yagS, K11178); xanthine dehydrogenase FAD-binding subunit (ygeT, xdhB, K13479); xanthine dehydrogenase iron-sulfur-binding subunit (ygeU, xdhC, K13480); xanthine dehydrogenase small subunit (xdhA, K13481); xanthine dehydrogenase large subunit (xdhB, K13482); xanthine dehydrogenase YagT iron-sulfur-binding subunit (yagT, K13483). Alternatively: Reaction R01769: Hypoxanthine + Oxygen + H2O <=> Xanthine + Hydrogen peroxide [EC 1.17.3.2]. Catalysed by xanthine dehydrogenase/oxidase (XDH, K00106).
Step 7: Xanthine <=> Urate. Reaction R02103: Xanthine + NAD+ + H2O <=> Urate + NADH + H+ [EC 1.17.1.4]. Catalysed by xanthine dehydrogenase molybdenum-binding subunit (ygeS, xdhA, K00087); xanthine dehydrogenase/oxidase (XDH, K00106); xanthine dehydrogenase YagR molybdenum-binding subunit (yagR, K11177); xanthine dehydrogenase YagS FAD-binding subunit (yagS, K11178); xanthine dehydrogenase FAD-binding subunit (ygeT, xdhB, K13479); xanthine dehydrogenase iron-sulfur-binding subunit (ygeU, xdhC, K13480); xanthine dehydrogenase small subunit (xdhA, K13481); xanthine dehydrogenase large subunit (xdhB, K13482); xanthine dehydrogenase YagT iron-sulfur-binding subunit (yagT, K13483). Alternatively: Reaction R02107: Xanthine + H2O + Oxygen <=> Urate + Hydrogen peroxide [EC 1.17.3.2]. Catalysed by xanthine dehydrogenase/oxidase (XDH, K00106).

Thiamine biosynthesis, plants, AIR (+ NAD+) => TMP/thiamine/TPP (module M00897):
Step 1: Glycine + NAD+ <=> ADP-5-ethyl-4-methylthiazole-2-carboxylate. Reaction R10685: NAD+ + Glycine + [Protein]-L-cysteine <=> ADP-5-ethyl-4-methylthiazole-2-carboxylate + Nicotinamide + [Protein]-dehydroalanine + 3 H2O [EC 2.4.2.60]. Catalysed by cysteine-dependent adenosine diphosphate thiazole synthase (THI4, THI1, K03146).
Step 2: ADP-5-ethyl-4-methylthiazole-2-carboxylate <=> 2-(2-Carboxy-4-methylthiazol-5-yl)ethyl phosphate. Reaction R10711: ADP-5-ethyl-4-methylthiazole-2-carboxylate + H2O <=> 2-(2-Carboxy-4-methylthiazol-5-yl)ethyl phosphate + AMP.
Step 3: New starting compound: Aminoimidazole ribotide <=> 4-Amino-2-methyl-5-(phosphooxymethyl)pyrimidine. Reaction R03472 (thiC), as in step 6 of module M00127.
